Proposed model depicting the role of PP1c-GB1 and PP1c-PLCB3 complexes in GPCR-induced platelet activation
The heterotrimeric G protein Gβ1 interacts with the catalytic subunit of protein phosphatase 1 and modulates G protein–coupled receptor signaling in platelets. Subhashree Pradhan, et al. J Biol Chem. 2017 Aug 11;292(32):13133-13142. PMC5555177, F7

Proposed model depicting the role of PP1c-Gβ1 and PP1c-PLCβ3 complexes in GPCR-induced platelet activation. A multiprotein complex of Gβ1 and PP1c exists presumably in the vicinity of GPCR. Engagement of GPCR with thrombin or ADP leads to the disruption of this complex. A new signal-induced complex of PP1c-PLCβ3 with a concomitant dephosphorylation of PLCβ3 Ser1105 occurs. Based on previous findings, dephosphorylation of PLCβ3 may aid in signal transmission. Forced disruption of PP1c-Gβ1 complex prior to thrombin stimulation reduced platelet aggregation. Collectively, these studies suggest that PP1 facilitates thrombin signaling by coupling with Gβ1 and PLCβ3 in the GPCR pathway.

Text mining of the figure suggests these Homo sapiens genes: PLCB3, PLCB1, PLCB4, PLCB2, PPP1CC
